Organism: Drosophila melanogaster

Steps in order, forming a cycle whose starting point here is arbitrary:

1. RHO1:GDP complex dissociates from RHOGDI and binds to the plasma membrane
RHOGDI:RHO1:GDP [cytosol] => RHOGDI [cytosol] + RHO1:GDP [plasma membrane]
Inactive Rho GTPase complex (RHO1:GDP) dissociates from Rho GDP dissociation inhibitor (RHOGDI) and binds to the plasma membrane.
Where:
  RHOGDI:RHO1:GDP = complex of RHOGDI, RHO1:GDP
  RHO1:GDP = complex of GDP, RHO1
Leads to: step 2, step 3

2. RHOGDI binds to and sequesters RHO1:GDP complex to the cytosol
RHOGDI [cytosol] + RHO1:GDP [plasma membrane] => RHOGDI:RHO1:GDP [cytosol]
Rho GDP dissociation inhibitor (RHOGDI) sequesters inactive Rho GTPase complex (RHO1:GDP) in the cytosol.
Leads to: step 1

3. RHOGEF2 binds to RHO1:GDP complex at the plasma membrane
RHOGEF2 + RHO1:GDP => RHOGEF2:RHO1:GDP
Location: plasma membrane
At the plasma membrane, Rho guanyl-nucleotide exchange factor (RHOGEF2) associates with the inactive Rho GTPase complex (RHO1:GDP).
Where:
  RHOGEF2:RHO1:GDP = complex of RHOGEF2, RHO1:GDP
Leads to: step 4

4. RHOGEF2 stimulates nucleotide exchange of RHO1:GDP complex
RHOGEF2:RHO1:GDP [plasma membrane] + GTP [cytosol] => RHOGEF2:RHO1:GTP [plasma membrane] + GDP [cytosol]
Catalyst: RHOGEF2:RHO1:GDP [plasma membrane], guanyl-nucleotide exchange factor activity (active unit: RHOGEF2)
Rho guanyl-nucleotide exchange factor (RHOGEF2) catalyses GTP for GDP nucleotide exchange with the Rho GTPase complex (RHO1:GDP).
Where:
  RHOGEF2:RHO1:GTP = complex of RHOGEF2, RHO1:GTP
  RHO1:GTP = complex of RHO1, GTP
Leads to: step 5

5. RHO1:GTP complex dissociates from RHOGEF2
RHOGEF2:RHO1:GTP => RHOGEF2 + RHO1:GTP
Location: plasma membrane
Rho guanyl-nucleotide exchange factor (RHOGEF2) dissociates from the activated Rho GTPase complex (RHO1:GTP).
Leads to: step 3, step 6
Leads on, in another pathway, to: RHO1:GTP binds to activated DAAM; MWH binds to RHO1:GTP and is activated

6. RHOGAPP190 binds to RHO1:GTP complex at the plasma membrane
RHOGAPP190 [cytosol] + RHO1:GTP [plasma membrane] => RHOGAPP190:RHO1:GTP [plasma membrane]
Rho GTPase activator (RHOGAPP190) associates with the activated Rho GTPase complex (RHO1:GTP) at the plasma membrane.
Where:
  RHOGAPP190:RHO1:GTP = complex of RHOGAPP190, RHO1:GTP
Leads to: step 7

7. RHOGAPP190 activates GTP hydrolysis by RHO1:GTP
RHOGAPP190:RHO1:GTP [plasma membrane] => RHOGAPP190:RHO1:GDP [plasma membrane] + Pi [cytosol]
Catalyst: RHOGAPP190:RHO1:GTP [plasma membrane], GTPase activity (active unit: RHO1, RHOGAPP190) (EC 3.6.5.-)
RHOGAPP190 activates the GTPase activity of RHO1, leading to hydrolysis of its bound GTP.
Where:
  RHOGAPP190:RHO1:GDP = complex of RHOGAPP190, RHO1:GDP
Leads to: step 8

8. RHO1:GDP complex dissociates from RHOGAPP190
RHOGAPP190:RHO1:GDP [plasma membrane] => RHOGAPP190 [cytosol] + RHO1:GDP [plasma membrane]
Rho GTPase activator (RHOGAPP190) dissociates from inactive Rho GTPase complex(RHO1:GDP).
Leads to: step 2, step 3, step 6

Genes (4): Rho1, RhoGAPp190, RhoGDI, RhoGEF2

These steps make up the pathway: RHO1 GTPase cycle
Reactome R-DME-350407

Part of: RHO1 signalling

Spatzle (SPZ) dimer binding leads to Toll (TL) receptor homodimerisation and activation.
Evidence (PubMed): 17563758, 17574020